Pathway figure: Graphic summary of this research
Paper: Targeting SERPINB3–MAPK axis-mediated cuproptosis resistance enhances the response to antitumor immunotherapy. Xiao-Xiao Huang, et al. Mol Cancer. 2026;25(NA). PMC12952083, F10
Automatic matches of the figure's words to Homo sapiens gene names (unchecked): SERPINB3, FOXO3, FDX1

Caption: Graphic summary of this research. In tumor cells, SERPINB3 directly interacts with MEK1 to hinder its lysosomal degradation. This stabilization leads to sustained activation of the MAPK signaling pathway, which in turn reduces the nuclear distribution of FOXO3 and transcriptional suppression of FDX1, ultimately conferring cuproptosis resistance in PDAC. Co-delivering MEKi and copper with MOF effectively triggers cuproptosis in SERPINB3 high-expression PDAC and enhances its anti-tumor immune response
